MNXR95877: Acylphosphatase (C14:0)

Reaction: Tetradecanoyl-phosphate (n-C14:0) (MNXM147613) + H2O (WATER) = tetradecanoate (MNXM314) + phosphate (MNXM9)
Not balanced or not checked.
Compounds:
- Tetradecanoyl-phosphate (n-C14:0) (MNXM147613; biggM:ttdcap)
- H2O (WATER; mnx:WATER), H2O, charge 0, SMILES [H]O[H]
- tetradecanoate (MNXM314; chebi:30807), C14H27O2, charge -1, SMILES CCCCCCCCCCCCCC(=O)[O-]
- phosphate (MNXM9; chebi:43474), HO4P, charge -2, SMILES [H]OP(=O)([O-])[O-]

The same reaction in each source database:
- BiGG APH140 (Acylphosphatase (C14:0)): 2 H+ + Phosphate + Tetradecanoate (n-C14:0) = H2O H2O + Tetradecanoyl-phosphate (n-C14:0)
